Sulindac
Sus scrofa, Comparative Toxicogenomics Database, MeSH D013467

Interactions in context:
- Sulindac promotes the reaction [PLA2G1B protein results in increased expression of PTGS2 mRNA] (PMID 10706128)
